Curated chemical-gene interactions, Comparative Toxicogenomics Database
Organism: Homo sapiens

Interactions in context:
- the compound analog promotes the reaction [Dihydrotestosterone binds to and results in increased activity of AR protein] (PMID 20943248)

Compound: Cyclodecanes (MeSH D043822)
